SGK3: pathway-derived functional interactions
Reactome functional interaction network. Organism: Homo sapiens.

SGK3 acts on [catalysis] RPS27A, SCNN1A, SCNN1B, SCNN1D, SCNN1G, UBA52, UBB, UBC.
SGK3 is acted on by [activation] WNK1, WNK2, WNK3, WNK4.
SGK3 is functionally linked, without direction, to [same complex] NEDD4L, RAF1, TSC22D3, WWP1.